EC 3.1.1.8: cholinesterase (BRENDA) (part 16 of 26)
Reaction: an acylcholine + H2O = choline + a carboxylate

IC50 (continued):
- 0.00357 mM for 1-benzyl-2-isobutyl-2-methyl-2,3-dihydro-1H-quinazolin-4-one (pH and temperature not specified in the publication); Equus caballus [Sultana 2017]
- 0.0036 mM for leufolin B; Equus caballus [Loizzo 2008]
- 0.0037 mM for (2xi)-1,4:3,6-dianhydro-2-O-([2-[(carbamoyloxy)methyl]-5-hydroxybenzyl]carbamoyl)-D-arabino-hexitol (pH 7.4, 37°C); Homo sapiens [Carolan 2008]
- 0.0037 mM for physostigmine (pH and temperature not specified in the publication); Equus caballus [Torres 2012]
- 0.00376 mM for 1-benzyl-2-(4-chloro-phenyl)-2-methyl-2,3-dihydro-1H-quinazolin-4-one (pH and temperature not specified in the publication); Equus caballus [Sultana 2017]
- 0.00376 mM for N-ethyl-N-(4-[[6-(4-methylpiperazin-1-yl)hexyl]oxy]benzyl)ethanamine (pH and temperature not specified in the publication); Equus caballus [Yu 2010]
- 0.00389 mM for paraoxon (pH 7.4, 22°C, male fish); Pleuronichthys verticalis [Rodriguez-Fuentes 2008]
- 0.0039 mM for 1,4:3,6-dianhydro-2-O-(ethylcarbamoyl)-5-O-nitro-D-threo-hexitol (pH 7.4, 37°C); Homo sapiens [Carolan 2008]
- 0.0039 mM for 10-N-demethyl-10-N-(6-(4-(morpholinomethyl)phenoxy)hexan-1-yl)-galanthamine (pH 7.4, 37°C); Rattus norvegicus [Jia 2008]
- 0.004 mM for 2-(6-[[1-(2-fluorobenzyl)piperidin-4-yl]amino]hexyl)-1H-isoindole-1,3(2H)-dione (pH 8.0, 25°C); Equus caballus [Wieckowska 2015]
- 0.0041 mM for (2xi)-5-O-[(acetyloxy)carbonyl]-1,4:3,6-dianhydro-2-O-(benzylcarbamoyl)-D-arabino-hexitol (pH 7.4, 37°C); Homo sapiens [Carolan 2008]
- 0.00414 mM for 2-(dimethylamino)ethyl (2Z)-2-[[(2-chlorophenyl)carbonyl]amino]-3-phenylprop-2-enoate (pH 7.6, 25°C); Homo sapiens [Grigoryan 2008b]
- 0.00416 mM for 9-O-[3-(2-pyridinoxyl)butyl]-berberine bromide (in 0.1 M KH2PO4/K2HPO4 buffer (pH 8.0), at 37°C); Equus caballus [Huang 2010]
- 0.00424 mM for 9-O-[3-(4-bromo-phenoxyl)propyl]-berberine bromide (in 0.1 M KH2PO4/K2HPO4 buffer (pH 8.0), at 37°C); Equus caballus [Huang 2010]
- 0.0043 mM for 10-N-demethyl-10-N-(4-(1-benzylpiperidin-4-yloxy)-butan-1-yl)-galanthamine (pH 7.4, 37°C); Rattus norvegicus [Jia 2008]
- 0.0044 mM for 5,8-dihydro-6H isoquino[1,2b]quinazoline; Equus caballus [Loizzo 2008]
- 0.00442 mM for 5-[4-[(diethylamino)methyl]phenoxy]-N,N-diethylpentan-1-amine (pH and temperature not specified in the publication); Equus caballus [Yu 2010]
- 0.00446 mM for N-[8-(1H-indol-1-yl)octyl]-1-(4-methoxybenzyl)piperidin-4-amine (pH 8.0, 25°C); Equus caballus [Wieckowska 2015]
- 0.00448 mM for 1-(4-chloro-benzyl)-2-(4-chloro-phenyl)-2-methyl-2,3-dihydro-1H-quinazolin-4-one (pH and temperature not specified in the publication); Equus caballus [Sultana 2017]
- 0.0045 mM for (1alpha,3beta,22R)-stigmast-5-ene-1,3,22-triol; Equus caballus [Loizzo 2008]
- 0.0045 mM for 1-benzyl-2,2-diethyl-2,3-dihydro-1H-quinazolin-4-one (pH and temperature not specified in the publication); Equus caballus [Sultana 2017]
- 0.00453 mM for 2-(3-[[1-(3-chlorobenzyl)piperidin-4-yl]amino]propyl)-1H-isoindole-1,3(2H)-dione (pH 8.0, 25°C); Equus caballus [Wieckowska 2015]
- 0.00459 mM for 5-methoxy-1-methyl-3a,8-bis(3-methylbut-2-en-1-yl)-1,2,3,3a,8,8a-hexahydropyrrolo[2,3-b]indole; Homo sapiens [Rivera-Becerril 2008]
- 0.0046 mM for 1-(4-chloro-benzyl)-2-methyl-2-propyl-2,3-dihydro-1H-quinazolin-4-one (pH and temperature not specified in the publication); Equus caballus [Sultana 2017]
- 0.00477 mM for (2E)-2-(4-hydroxybenzylidene)-3-oxo-N-[4-(1,2,3,4-tetrahydroacridin-9-ylamino)butyl]butanamide (pH 8.0, 37°C); Equus caballus [Liu 2017]
- 0.00489 mM for 10-methoxy-9-(4-phenoxybutoxy)-5,6-dihydro[1,3]dioxolo[4,5-g]isoquinolino[3,2-a]isoquinolin-7-ium bromide (in 0.1 M KH2PO4/K2HPO4 buffer (pH 8.0), at 37°C); Equus caballus [Huang 2010]
- 0.005 mM for 1,1'-decane-1,10-diyldipyridinium dibromide; Homo sapiens [Musilek 2010]
- 0.0051 mM for 1,4:3,6-dianhydro-2-O-(methylcarbamoyl)-5-O-nitro-D-threo-hexitol (pH 7.4, 37°C); Homo sapiens [Carolan 2008]
- 0.00512 mM for ethyl 1-(3-(1H-imidazol-1-yl)propyl)-2-(4-nitrophenyl)-1H-benzo[d]imidazole-5-carboxylate (at pH 8.0, temperature not specified in the publication); Homo sapiens [Yoon 2013]
- 0.00529 mM for eserine (pH 7.8, versus propionylthiocholine); Potamopyrgus antipodarum [Gagnaire 2008]
- 0.0054 mM for isosorbide-di-(4-nitrophenyl carbamate); Homo sapiens [Dillon 2010]
- 0.00544 mM for 9-O-[3-(4-bromo-phenoxyl)butyl]-berberine bromide (in 0.1 M KH2PO4/K2HPO4 buffer (pH 8.0), at 37°C); Equus caballus [Huang 2010]
- 0.0055 mM for 10-N-demethyl-10-N-(6-(1-benzylpiperidin-4-yloxy)-hexan-1-yl)-galanthamine (pH 7.4, 37°C); Rattus norvegicus [Jia 2008]
- 0.00551 mM for dihydrotanshinone (pH and temperature not specified in the publication); Homo sapiens [Wong 2010]
- 0.00553 mM for 9-O-[(3-oxo-3-p-nitrophenylamino)propyl]-berberine bromide (in 0.1 M KH2PO4/K2HPO4 buffer (pH 8.0), at 37°C); Equus caballus [Huang 2010]
- 0.0056 mM for 10-N-demethyl-10-N-(4-(4-(pyrrolidine-1-carbonyl)-phenoxy)butan-1-yl)-galanthamine (pH 7.4, 37°C); Rattus norvegicus [Jia 2008]
- 0.00565 mM for 2-(8-[[1-(4-methoxybenzyl)piperidin-4-yl]amino]octyl)-1H-isoindole-1,3(2H)-dione (pH 8.0, 25°C); Equus caballus [Wieckowska 2015]
- 0.0057 mM for 3-(4-[3-[diethenyl(methylidene)-l5-azanyl]propoxy]benzyl)-2,3-dihydropyrrolo[2,1-b]quinazolin-9(1H)-one; Equus caballus [Pan 2008]
- 0.00578 mM for (6R,7S)-6-hydroxy-8,8-dimethyl-2-oxo-7,8-dihydro-2H,6H-benzo[1,2-b:5,4-b']dipyran-7-yl (2E)-2-methylbut-2-enoate (pH 8.0, 22°C); Equus caballus [Ali 2018]
- 0.0058 mM for 10-N-demethyl-10-N-(6-(3-(1-morpholinoethyl)phenoxy)hexan-1-yl)-galanthamine (pH 7.4, 37°C); Rattus norvegicus [Jia 2008]
- 0.00589 mM for 3a,8-dibenzyl-5-methoxy-1-methyl-1,2,3,3a,8,8a-hexahydropyrrolo[2,3-b]indole; Homo sapiens [Rivera-Becerril 2008]
- 0.0059 mM for (3aS)-3a,8-dimethyl-1-(2-phenylethyl)-1,2,3,3a,8,8a-hexahydropyrrolo[2,3-b]indol-5-yl (4-acetylphenyl)carbamate (pH not specified in the publication, at 37°C); Mus musculus [Takahashi 2010]
- 0.0059 mM for galanthamine (pH 7.4, 37°C); Rattus norvegicus [Jia 2008]
- 0.006 mM for 1,1'-nonane-1,9-diyldipyridinium dibromide; Homo sapiens [Musilek 2010]
- 0.006 mM for paraoxon (pH 7.4, 22°C, large fish); Parophrys vetulus [Rodriguez-Fuentes 2008]
- 0.006 mM for tetraisopropyl diphosphoramide (pH 7.4, 22°C, male fish); Pleuronichthys verticalis [Rodriguez-Fuentes 2008]
- 0.0064 mM for 3-methoxy-7-methyl-5,8,9,13b-tetrahydro-6H-isoquinolino[1,2-a]isoquinolinium iodide (pH and temperature not specified in the publication); Equus caballus [Schulze 2010]
- 0.0064 mM for Aldicarb (pH 7.4, 22°C, female fish); Pleuronichthys verticalis [Rodriguez-Fuentes 2008]
- 0.0065 mM for 1-(2-chloro-benzyl)-2-methyl-2-propyl-2,3-dihydro-1H-quinazolin-4-one (pH and temperature not specified in the publication); Equus caballus [Sultana 2017]
- 0.0065 mM for isosorbide-di-(ethylcarbamate); Homo sapiens [Dillon 2010]
- 0.00659 mM for 3-[5-(ethoxycarbonyl)-2-[4-(trifluoromethyl)phenyl]-1H-benzimidazol-1-yl]-1-propyl-1H-imidazol-3-ium (at pH 8.0, temperature not specified in the publication); Homo sapiens [Yoon 2013]
- 0.00666 mM for cryptotanshinone (pH and temperature not specified in the publication); Homo sapiens [Wong 2010]
- 0.0067 mM for (3aS)-3a,8-dimethyl-1-(2-phenylethyl)-1,2,3,3a,8,8a-hexahydropyrrolo[2,3-b]indol-5-yl (4-nitrophenyl)carbamate (pH not specified in the publication, at 37°C); Mus musculus [Takahashi 2010]
- 0.00681 mM for 3-[5-(ethoxycarbonyl)-2-(4-hydroxyphenyl)-1H-benzimidazol-1-yl]-1-propyl-1H-imidazol-3-ium (at pH 8.0, temperature not specified in the publication); Homo sapiens [Yoon 2013]
- 0.00685 mM for Berberine (pH and temperature not specified in the publication); Homo sapiens [Bhakta 2016]
- 0.00696 mM for 1-butanoyl-3-(3-methoxyphenyl)thiourea (pH 7.7, 37°C); Homo sapiens [Larik 2018]
- 0.007 mM for 1,1'-undecane-1,11-diyldipyridinium dibromide; Homo sapiens [Musilek 2010]
- 0.007 mM for Aldicarb (pH 7.4, 22°C, large fish); Parophrys vetulus [Rodriguez-Fuentes 2008]
- 0.0071 mM for (3E)-3-([4-[3-(diethylamino)propoxy]phenyl]methylidene)-2,3-dihydropyrrolo[2,1-b]quinazolin-9(1H)-one; Equus caballus [Pan 2008]
- 0.0071 mM for 10-N-demethyl-10-N-(4-(3-(1-morpholinoethyl)phenoxy)butan-1-yl)-galanthamine (pH 7.4, 37°C); Rattus norvegicus [Jia 2008]
- 0.00712 mM for paraoxon (pH 7.4, 22°C, female fish); Pleuronichthys verticalis [Rodriguez-Fuentes 2008]
- 0.00714 mM for donepezil (pH 8.0, 25°C); Homo sapiens [Kosak 2018]
- 0.00734 mM for (6R,7S)-6-hydroxy-8,8-dimethyl-2-oxo-7,8-dihydro-2H,6H-benzo[1,2-b:5,4-b']dipyran-7-yl 3-methylbut-2-enoate (pH 8.0, 22°C); Equus caballus [Ali 2018]
- 0.00739 mM for 2-(6-[[1-(4-methoxybenzyl)piperidin-4-yl]amino]hexyl)-1H-isoindole-1,3(2H)-dione (pH 8.0, 25°C); Equus caballus [Wieckowska 2015]
- 0.0074 mM for donepezil; Homo sapiens [Belluti 2008]
- 0.00744 mM for Berberine (pH 8.0, 22°C); Equus caballus [Ali 2018]
- 0.00754 mM for 8-benzyl-5-methoxy-1-methyl-3a-(3-methylbut-2-enyl)-1,2,3,3a,8,8a-hexahydropyrrolo[2,3-b]indole; Homo sapiens [Rivera-Becerril 2008]
- 0.00758 mM for ent-pimar-15-en-8 alpha, 19-diol; Equus caballus [Jung 2009]
- 0.00795 mM for donepezil (at pH 8.0, temperature not specified in the publication); Homo sapiens [Yoon 2013]
- 0.00796 mM for galanthamine (pH and temperature not specified in the publication); Equus caballus [Vinsova 2014]
- 0.008 mM for galantamine (pH 7.6, 37°C); Homo sapiens [Altaf 2018]
- 0.00813 mM for N-[6-(1H-indol-1-yl)hexyl]-1-(4-methoxybenzyl)piperidin-4-amine (pH 8.0, 25°C); Equus caballus [Wieckowska 2015]
- 0.0083 mM for 3-(4-[2-[diethenyl(methylidene)-l5-azanyl]ethoxy]benzyl)-2,3-dihydropyrrolo[2,1-b]quinazolin-9(1H)-one; Equus caballus [Pan 2008]
- 0.00833 mM for 3-[3-(benzylmethylamino)propoxy]xanthen-9-one; Homo sapiens [Piazzi 2007]
- 0.0084 mM for galanthamine (pH and temperature not specified in the publication); Equus caballus [Schulze 2010]
- 0.0085 mM for galanthamine; Equus caballus [Al-Aboudi 2008]
- 0.0085 mM for galanthamine (pH 8.0, 25°C); Equus caballus [Ahmad 2008]
- 0.00867 mM for O-[5-chloro-2-[(4-fluorophenyl)-carbamoyl]phenyl] O,O-diethyl phosphorothioate (pH and temperature not specified in the publication); Equus caballus [Vinsova 2014]
- 0.00868 mM for eserine (pH 7.8, versus propionylthiocholine); Valvata piscinalis [Gagnaire 2008]
- 0.00868 mM for O-[5-chloro-2-[(3-fluorophenyl)carbamoyl]phenyl] O,O-diethyl phosphorothioate (pH and temperature not specified in the publication); Equus caballus [Vinsova 2014]
- 0.00886 mM for (6R,7S)-6-methoxy-8,8-dimethyl-2-oxo-7,8-dihydro-2H,6H-benzo[1,2-b:5,4-b']dipyran-7-yl 3-methylbut-2-enoate (pH 8.0, 22°C); Equus caballus [Ali 2018]
- 0.009 mM for N-(3-ferrocenylphenyl)-2-fluorobenzamide (pH 7.6, 37°C); Homo sapiens [Altaf 2018]
- 0.009 mM for N-(3-ferrocenylphenyl)-3-methoxybenzamide (pH 7.6, 37°C); Homo sapiens [Altaf 2018]
- 0.00918 mM for (6R,7S)-6-(acetyloxy)-8,8-dimethyl-2-oxo-7,8-dihydro-2H,6H-benzo[1,2-b:5,4-b']dipyran-7-yl (2Z)-2-methylbut-2-enoate (pH 8.0, 22°C); Equus caballus [Ali 2018]
- 0.00935 mM for N-ethyl-N-(4-[[5-(4-methylpiperazin-1-yl)pentyl]oxy]benzyl)ethanamine (pH and temperature not specified in the publication); Equus caballus [Yu 2010]
- 0.00937 mM for 2-(3-[[1-(4-hydroxybenzyl)piperidin-4-yl]amino]propyl)-1H-isoindole-1,3(2H)-dione (pH 8.0, 25°C); Equus caballus [Wieckowska 2015]
- 0.00937 mM for decursidin (pH 8.0, 22°C); Equus caballus [Ali 2018]
- 0.0094 mM for 10-N-demethyl-10-N-(6-(4-(pyrrolidine-1-carbonyl)-phenoxy)hexan-1-yl)-galanthamine (pH 7.4, 37°C); Rattus norvegicus [Jia 2008]
- 0.00973 mM for N-ethyl-N-[4-[4-(4-methylpiperazin-1-yl)butoxy]benzyl]ethanamine (pH and temperature not specified in the publication); Equus caballus [Yu 2010]
- 0.00981 mM for Berberine (pH 8.0, 22°C); Equus caballus [Ali 2017]
- 0.01 mM for 8-benzyl-1-methyl-3a-(3-methylbut-2-enyl)-1,2,3,3a,8,8a-hexahydropyrrolo[2,3-b]indole; Homo sapiens [Rivera-Becerril 2008]
- 0.01 mM for N-(3-ferrocenylphenyl)-4-methylbenzamide (pH 7.6, 37°C); Homo sapiens [Altaf 2018]
- 0.0101 mM for N-ethyl-N-[4-[2-(piperidin-1-yl)ethoxy]benzyl]ethanamine (pH and temperature not specified in the publication); Equus caballus [Yu 2010]
- 0.01052 mM for 2-(3-[[1-(2-fluorobenzyl)piperidin-4-yl]amino]propyl)-1H-isoindole-1,3(2H)-dione (pH 8.0, 25°C); Equus caballus [Wieckowska 2015]
- 0.01056 mM for 1-(2-chloro-benzyl)-2,2-diisobutyl-2,3-dihydro-1H-quinazolin-4-one (pH and temperature not specified in the publication); Equus caballus [Sultana 2017]
- 0.0106 mM for abamectin (pH 7.5, 37°C); Equus caballus [Terali 2018]
- 0.01102 mM for 1-(2-chloro-benzyl)-2,2-diethyl-2,3-dihydro-1H-quinazolin-4-one (pH and temperature not specified in the publication); Equus caballus [Sultana 2017]
- 0.01144 mM for 3-[2-(4-carboxyphenyl)-5-(ethoxycarbonyl)-1H-benzimidazol-1-yl]-1-propyl-1H-imidazol-3-ium (at pH 8.0, temperature not specified in the publication); Homo sapiens [Yoon 2013]
- 0.0115 mM for 1-(4-chloro-benzyl)-2-isobutyl-2-methyl-2,3-dihydro-1H-quinazolin-4-one (pH and temperature not specified in the publication); Equus caballus [Sultana 2017]
- 0.01169 mM for 4-[4-[(diethylamino)methyl]phenoxy]-N,N-dipropylbutan-1-amine (pH and temperature not specified in the publication); Equus caballus [Yu 2010]
- 0.0118 mM for O-[4-chloro-2-[(3-fluorophenyl)carbamoyl]phenyl] O,O-diethyl phosphorothioate (pH and temperature not specified in the publication); Equus caballus [Vinsova 2014]
- 0.012 mM for N-(3-ferrocenylphenyl)-3-methylbenzamide (pH 7.6, 37°C); Homo sapiens [Altaf 2018]
- 0.0122 mM for O-[4-bromo-2-[(3-fluorophenyl)carbamoyl]phenyl] O,O-diethyl phosphorothioate (pH and temperature not specified in the publication); Equus caballus [Vinsova 2014]
- 0.0125 mM for O-[5-chloro-2-[(3-chlorophenyl)carbamoyl]phenyl] O,O-diethyl phosphorothioate (pH and temperature not specified in the publication); Equus caballus [Vinsova 2014]
- 0.0125 mM for slavin A; Equus caballus [Loizzo 2008]
- 0.0126 mM for O-[4-bromo-2-[(4-fluorophenyl)carbamoyl]phenyl] O,O-diethyl phosphorothioate (pH and temperature not specified in the publication); Equus caballus [Vinsova 2014]
- 0.0127 mM for (3E)-3-([4-[2-(diethylamino)ethoxy]phenyl]methylidene)-2,3-dihydropyrrolo[2,1-b]quinazolin-9(1H)-one; Equus caballus [Pan 2008]
- 0.0127 mM for O-[4-chloro-2-[(4-chlorophenyl)carbamoyl]phenyl] O,O-diethyl phosphorothioate (pH and temperature not specified in the publication); Equus caballus [Vinsova 2014]
- 0.01285 mM for 2-[6-[(1-benzylpiperidin-4-yl)amino]hexyl]-1H-isoindole-1,3(2H)-dione (pH 8.0, 25°C); Equus caballus [Wieckowska 2015]
- 0.013 mM for N-(3-ferrocenylphenyl)-2-methylbenzamide (pH 7.6, 37°C); Homo sapiens [Altaf 2018]
- 0.013 mM for N-(3-ferrocenylphenyl)-4-methoxybenzamide (pH 7.6, 37°C); Homo sapiens [Altaf 2018]
- 0.013 mM for N-(3-ferrocenylphenyl)benzamide (pH 7.6, 37°C); Homo sapiens [Altaf 2018]
- 0.0132 mM for 6-chloro-2-methyl-9H-beta-carbolin-2-ium iodide (pH and temperature not specified in the publication); Equus caballus [Torres 2012]
- 0.0133 mM for 9-O-[(3-pyridinium bromide)propyl]-berberine bromide (in 0.1 M KH2PO4/K2HPO4 buffer (pH 8.0), at 37°C); Equus caballus [Huang 2010]
- 0.0133 mM for tetraisopropyl diphosphoramide (pH 7.4, 22°C, female fish); Pleuronichthys verticalis [Rodriguez-Fuentes 2008]
- 0.0135 mM for O-[4-bromo-2-[(4-chlorophenyl)carbamoyl]phenyl] O,O-diethyl phosphorothioate (pH and temperature not specified in the publication); Equus caballus [Vinsova 2014]
- 0.0138 mM for 2-(dimethylamino)ethyl (2Z)-2-[[(4-bromophenyl)carbonyl]amino]-3-phenylprop-2-enoate (pH 7.6, 25°C); Homo sapiens [Grigoryan 2008b]
- 0.0138 mM for O-[5-chloro-2-[(4-chlorophenyl)carbamoyl]phenyl] O,O-diethyl phosphorothioate (pH and temperature not specified in the publication); Equus caballus [Vinsova 2014]
- 0.0139 mM for O-[4-bromo-2-[(3-chlorophenyl)carbamoyl]phenyl] O,O-diethyl phosphorothioate (pH and temperature not specified in the publication); Equus caballus [Vinsova 2014]
- 0.0139 mM for tetraisopropyl diphosphoramide (pH 7.4, 22°C, small fish); Parophrys vetulus [Rodriguez-Fuentes 2008]
- 0.01391 mM for (6R,7S)-7-hydroxy-8,8-dimethyl-2-oxo-7,8-dihydro-2H,6H-benzo[1,2-b:5,4-b']dipyran-6-yl 4-methylpent-3-enoate (pH 8.0, 22°C); Equus caballus [Ali 2018]
- 0.01393 mM for Cycloartenol; Equus caballus [Jung 2010]
- 0.014 mM for 3-[7-[methyl-(2-nitrobenzyl)amino]heptyloxy]-xanthen-9-one; Homo sapiens [Piazzi 2007]
- 0.014 mM for N-(3-ferrocenylphenyl)-2-methoxybenzamide (pH 7.6, 37°C); Homo sapiens [Altaf 2018]
- 0.014 mM for N-(3-ferrocenylphenyl)-3-fluorobenzamide (pH 7.6, 37°C); Homo sapiens [Altaf 2018]
- 0.014 mM for N-(3-ferrocenylphenyl)-4-chlorobenzamide (pH 7.6, 37°C); Homo sapiens [Altaf 2018]
- 0.014 mM for N-(3-ferrocenylphenyl)-4-fluorobenzamide (pH 7.6, 37°C); Homo sapiens [Altaf 2018]
- 0.0146 mM for 2-[[(2Z)-2-[[(4-bromophenyl)carbonyl]amino]-3-phenylprop-2-enoyl]oxy]-N,N,N-trimethylethanaminium iodide (pH 7.6, 25°C); Homo sapiens [Grigoryan 2008b]
- 0.0147 mM for haloxyline B; Equus caballus [Loizzo 2008]
- 0.0147 mM for O-[5-chloro-2-[(3,4-dichlorophenyl)carbamoyl]phenyl] O,O-diethyl phosphorothioate (pH and temperature not specified in the publication); Equus caballus [Vinsova 2014]
- 0.0148 mM for O-[4-chloro-2-[(3-chlorophenyl)carbamoyl]phenyl] O,O-diethyl phosphorothioate (pH and temperature not specified in the publication); Equus caballus [Vinsova 2014]
- 0.0149 mM for O-[2-[(3-bromophenyl)carbamoyl]-5-chlorophenyl] O,O-diethyl phosphorothioate (pH and temperature not specified in the publication); Equus caballus [Vinsova 2014]
- 0.0149 mM for O-[4-chloro-2-[(4-fluorophenyl)carbamoyl]phenyl] O,O-diethyl phosphorothioate (pH and temperature not specified in the publication); Equus caballus [Vinsova 2014]
- 0.015 mM for N-(3-ferrocenylphenyl)-2-chlorobenzamide (pH 7.6, 37°C); Homo sapiens [Altaf 2018]
- 0.015 mM for N-(3-ferrocenylphenyl)-3-chlorobenzamide (pH 7.6, 37°C); Homo sapiens [Altaf 2018]
- 0.015 mM for N-(4-ferrocenylphenyl)-2-fluorobenzamide (pH 7.6, 37°C); Homo sapiens [Altaf 2018]
- 0.015 mM for O-(5-chloro-2-[[3-(trifluoromethyl)phenyl]carbamoyl]phenyl) O,O-diethyl phosphorothioate (pH and temperature not specified in the publication); Equus caballus [Vinsova 2014]
- 0.0151 mM for O-[2-[(3-bromophenyl)carbamoyl]-4-chlorophenyl] O,O-diethyl phosphorothioate (pH and temperature not specified in the publication); Equus caballus [Vinsova 2014]
- 0.0151 mM for O-[2-[(4-bromophenyl)carbamoyl]-4-chlorophenyl] O,O-diethyl phosphorothioate (pH and temperature not specified in the publication); Equus caballus [Vinsova 2014]
- 0.0153 mM for 1-benzyl-N-[3-(2,3-dihydro-1H-indol-1-yl)propyl]piperidin-4-amine (pH 8.0, 25°C); Equus caballus [Wieckowska 2015]
- 0.0155 mM for N-[(2,4-dichlorophenyl)carbamothioyl]butanamide (pH 7.7, 37°C); Homo sapiens [Larik 2018]
- 0.0156 mM for O-(4-chloro-2-[[4-(trifluoromethyl)phenyl]carbamoyl]phenyl) O,O-diethyl phosphorothioate (pH and temperature not specified in the publication); Equus caballus [Vinsova 2014]
- 0.0157 mM for galanthamine (in 0.1 M KH2PO4/K2HPO4 buffer (pH 8.0), at 37°C); Equus caballus [Huang 2010]
- 0.0158 mM for 9-O-[(2-(3-methyl)pyridinium bromide)ethyl]-berberine bromide (in 0.1 M KH2PO4/K2HPO4 buffer (pH 8.0), at 37°C); Equus caballus [Huang 2010]
- 0.016 mM for 7-methoxy-N-pentyl-1,2,3,4-tetrahydroacridin-9-amine hydrochloride (pH and temperature not specified in the publication); Homo sapiens [Korabecny 2010]
- 0.016 mM for N-(4-ferrocenylphenyl)-2-chlorobenzamide (pH 7.6, 37°C); Homo sapiens [Altaf 2018]
- 0.016 mM for N-(4-ferrocenylphenyl)-2-methylbenzamide (pH 7.6, 37°C); Homo sapiens [Altaf 2018]
- 0.016 mM for N-(4-ferrocenylphenyl)-4-methoxybenzamide (pH 7.6, 37°C); Homo sapiens [Altaf 2018]
- 0.0162 mM for (3,4-dimethoxyphenyl)-(4-([(2-methoxybenzyl)methylamino]methyl)phenyl)-methanone (pH 8.0, 37°C); Homo sapiens [Belluti 2008]
- 0.0162 mM for 1-butanoyl-3-(4-chlorophenyl)thiourea (pH 7.7, 37°C); Homo sapiens [Larik 2018]
- 0.0163 mM for 3'-hydroxyepiglucoisatisin (pH 8.0, 25°C); Equus caballus [Ahmad 2008]
- 0.0164 mM for O-[2-[(4-bromophenyl)carbamoyl]-5-chlorophenyl] O,O-diethyl phosphorothioate (pH and temperature not specified in the publication); Equus caballus [Vinsova 2014]
- 0.0165 mM for 1--(4-chloro-benzyl)-2,2-dimethyl-2,3-dihydro-1H-quinazolin-4-one (pH and temperature not specified in the publication); Equus caballus [Sultana 2017]
- 0.0165 mM for 3-[(methyl[7-[(9-oxo-9H-xanthen-3-yl)oxy]heptyl]amino)methyl]phenyl methylcarbamate; Homo sapiens [Piazzi 2007]
- 0.017 mM for 16alpha,17-dihydroxy-ent-kauran-19-oic acid; Equus caballus [Jung 2009]
- 0.017 mM for N-(4-ferrocenylphenyl)benzamide (pH 7.6, 37°C); Homo sapiens [Altaf 2018]
- 0.0174 mM for O-[4-chloro-2-[(3,4-dichlorophenyl)carbamoyl]phenyl] O,O-diethyl phosphorothioate (pH and temperature not specified in the publication); Equus caballus [Vinsova 2014]
- 0.0178 mM for 18-nor-ent-pimara-8(14),15-diene-4 beta-ol; Equus caballus [Jung 2009]
- 0.01808 mM for 1-[2-(4-carboxyphenyl)-5-(ethoxycarbonyl)-1H-benzimidazol-1-yl]-4-ethylmorpholin-1-ium (at pH 8.0, temperature not specified in the publication); Homo sapiens [Yoon 2013]
- 0.0182 mM for tacrine (in 0.1 M KH2PO4/K2HPO4 buffer (pH 8.0), at 37°C); Equus caballus [Huang 2010]
- 0.0183 mM for O-(5-chloro-2-[[4-(trifluoromethyl)phenyl]carbamoyl]phenyl) O,O-diethyl phosphorothioate (pH and temperature not specified in the publication); Equus caballus [Vinsova 2014]
- 0.0186 mM for (-)-galanthamine; Equus caballus [Loizzo 2008]
- 0.0188 mM for O-[4-bromo-2-[(3,4-dichlorophenyl)carbamoyl]phenyl] O,O-diethyl phosphorothioate (pH and temperature not specified in the publication); Equus caballus [Vinsova 2014]
- 0.0189 mM for 1-(4-chloro-benzyl)-2-ethyl-2-methyl-2,3-dihydro-1H-quinazolin-4-one (pH and temperature not specified in the publication); Equus caballus [Sultana 2017]
- 0.0189 mM for O-[4-bromo-2-[(4-bromophenyl)carbamoyl]phenyl] O,O-diethyl phosphorothioate (pH and temperature not specified in the publication); Equus caballus [Vinsova 2014]
- 0.019 mM for 17-hydroxy-ent-kaur-15-en-19-oic acid; Equus caballus [Jung 2009]
- 0.019 mM for haloxyline A; Equus caballus [Loizzo 2008]
- 0.0191 mM for galantamine (pH 8.0, 25°C); Homo sapiens [Kosak 2018]
- 0.0195 mM for atricarpan C; Equus caballus [Loizzo 2008]
- 0.0196 mM for 1-(2-chloro-benzyl)-2-(4-chloro-phenyl)-2-methyl-2,3-dihydro-1H-quinazolin-4-one (pH and temperature not specified in the publication); Equus caballus [Sultana 2017]
- 0.0196 mM for 1-(2-chloro-benzyl)-2-methyl-2-phenyl-2,3-dihydro-1H-quinazolin-4-one (pH and temperature not specified in the publication); Equus caballus [Sultana 2017]
- 0.0197 mM for epiglucoisatisin (pH 8.0, 25°C); Equus caballus [Ahmad 2008]
- 0.0199 mM for O-(4-chloro-2-[[3-(trifluoromethyl)phenyl]carbamoyl]phenyl) O,O-diethyl phosphorothioate (pH and temperature not specified in the publication); Equus caballus [Vinsova 2014]
- 0.01995 mM for rivastigmine (pH and temperature not specified in the publication); Equus caballus [Vinsova 2014]
- 0.02 mM for 3-(4-propoxybenzyl)-2,3-dihydropyrrolo[2,1-b]quinazolin-9(1H)-one (above); Equus caballus [Pan 2008]
- 0.02 mM for 3-[4-[3-(diethylamino)propoxy]benzyl]-2,3-dihydropyrrolo[2,1-b]quinazolin-9(1H)-one (above); Equus caballus [Pan 2008]
- 0.02 mM for hyrcanone; Equus caballus [Loizzo 2008]
- 0.02 mM for O-(4-bromo-2-[[3-(trifluoromethyl)phenyl]carbamoyl]phenyl) O,O-diethyl phosphorothioate (pH and temperature not specified in the publication); Equus caballus [Vinsova 2014]
- 0.02 mM for O-[4-bromo-2-[(3-bromophenyl)carbamoyl]phenyl] diethyl phosphate (pH and temperature not specified in the publication); Equus caballus [Vinsova 2014]
- 0.0202 mM for O-(4-bromo-2-[[4-(trifluoromethyl)phenyl]carbamoyl]phenyl) O,O-diethyl phosphorothioate (pH and temperature not specified in the publication); Equus caballus [Vinsova 2014]
- 0.02027 mM for N-ethyl-N-[4-[2-(4-methylpiperazin-1-yl)ethoxy]benzyl]ethanamine (pH and temperature not specified in the publication); Equus caballus [Yu 2010]
- 0.0205 mM for 1-(4-chloro-benzyl)-2-methyl-2-phenyl-2,3-dihydro-1H-quinazolin-4-one (pH and temperature not specified in the publication); Equus caballus [Sultana 2017]
- 0.0209 mM for 1-dehydrotestosterone; Equus caballus [Al-Aboudi 2008]
- 0.021 mM for 10-N-demethyl-10-N-(2-(4-(piperidin-1-ylmethyl)phenoxy)ethan-1-yl)-galanthamine (pH 7.4, 37°C); Rattus norvegicus [Jia 2008]
- 0.021 mM for 9-amino-7-methoxy-1,2,3,4-tetrahydroacridine (pH and temperature not specified in the publication); Homo sapiens [Korabecny 2010]
- 0.021 mM for N-(4-ferrocenylphenyl)-2-methoxybenzamide (pH 7.6, 37°C); Homo sapiens [Altaf 2018]
- 0.021 mM for N-(4-ferrocenylphenyl)-3-methylbenzamide (pH 7.6, 37°C); Homo sapiens [Altaf 2018]
- 0.021 mM for N-(4-ferrocenylphenyl)-4-chlorobenzamide (pH 7.6, 37°C); Homo sapiens [Altaf 2018]
- 0.021 mM for N-(4-ferrocenylphenyl)-4-fluorobenzamide (pH 7.6, 37°C); Homo sapiens [Altaf 2018]
- 0.0217 mM for 1-benzyl-2-methyl-2-phenyl-2,3-dihydro-1H-quinazolin-4-one (pH and temperature not specified in the publication); Equus caballus [Sultana 2017]
- 0.022 mM for rivastigmine (at pH 8.0, temperature not specified in the publication); Homo sapiens [Yoon 2013]
- 0.0221 mM for 3a,8-dibenzyl-1-methyl-1,2,3,3a,8,8a-hexahydropyrrolo[2,3-b]indole; Homo sapiens [Rivera-Becerril 2008]
- 0.02239 mM for ent-kaur-16-en-19-oic-acid; Equus caballus [Jung 2009]
- 0.0224 mM for 1-benzyl-2,2-dimethyl-2,3-dihydro-1H-quinazolin-4-one (pH and temperature not specified in the publication); Equus caballus [Sultana 2017]
- 0.023 mM for BW284c51 (pH 7.4, 22°C, crude enzyme, with 0.1 mM substrate butyrylcholine); Dugesia japonica [Hagstrom 2017]
- 0.0231 mM for N-[(2,6-dichloro-4-fluorophenyl)carbamothioyl]butanamide (pH 7.7, 37°C); Homo sapiens [Larik 2018]
- 0.0235 mM for 2-[cyano(3-indolyl)methylene]-3-indolone (pH 8.0, 25°C); Equus caballus [Ahmad 2008]
- 0.0237 mM for 1-(4-chloro-benzyl)-2,2-diethyl-2,3-dihydro-1H-quinazolin-4-one (pH and temperature not specified in the publication); Equus caballus [Sultana 2017]
- 0.024 mM for 10-N-demethyl-10-N-(3-(4-(piperidin-1-ylmethyl)phenoxy)propan-1-yl)-galanthamine (pH 7.4, 37°C); Rattus norvegicus [Jia 2008]
- 0.024 mM for N-(4-ferrocenylphenyl)-3-fluorobenzamide (pH 7.6, 37°C); Homo sapiens [Altaf 2018]
- 0.024 mM for N-(4-ferrocenylphenyl)-3-methoxybenzamide (pH 7.6, 37°C); Homo sapiens [Altaf 2018]
- 0.024 mM for N-(4-ferrocenylphenyl)-4-methylbenzamide (pH 7.6, 37°C); Homo sapiens [Altaf 2018]
- 0.0248 mM for sulfoglucobrassicin (pH 8.0, 25°C); Equus caballus [Ahmad 2008]
- 0.025 mM for 16 alpha-hydroxy-17-isovaleroyloxy-ent-kauran-19-oic acid; Equus caballus [Jung 2009]
- 0.025 mM for N-(4-ferrocenylphenyl)-3-chlorobenzamide (pH 7.6, 37°C); Homo sapiens [Altaf 2018]
- 0.0268 mM for 2-(3-[[1-(4-methoxybenzyl)piperidin-4-yl]amino]propyl)-1H-isoindole-1,3(2H)-dione (pH 8.0, 25°C); Equus caballus [Wieckowska 2015]
- 0.0279 mM for 6-formylumbelliferone (pH 8.0, 22°C); Equus caballus [Ali 2017]
- 0.028 mM for 10-N-demethyl-10-N-(4-(4-(piperidin-1-ylmethyl)phenoxy)butan-1-yl)-galanthamine (pH 7.4, 37°C); Rattus norvegicus [Jia 2008]
- 0.029 mM for 1,1'-octane-1,8-diyldipyridinium dibromide; Homo sapiens [Musilek 2010]
- 0.029 mM for 10-N-demethyl-10-N-(5-(4-(piperidin-1-ylmethyl)phenoxy)pentan-1-yl)-galanthamine (pH 7.4, 37°C); Rattus norvegicus [Jia 2008]
- 0.0295 mM for 3-[7-[methyl-(2-methylbenzyl)amino]-heptyloxy]-xanthen-9-one; Homo sapiens [Piazzi 2007]
- 0.0305 mM for atricarpan D; Equus caballus [Loizzo 2008]
- 0.0327 mM for 2-[[(2Z)-2-[[(4-methoxyphenyl)carbonyl]amino]-3-phenylprop-2-enoyl]oxy]-N,N,N-trimethylethanaminium iodide (pH 7.6, 25°C); Homo sapiens [Grigoryan 2008b]
- 0.033 mM for 10-N-demethyl-10-N-(6-(4-(piperidin-1-ylmethyl)phenoxy)hexan-1-yl)-galanthamine (pH 7.4, 37°C); Rattus norvegicus [Jia 2008]
- 0.03302 mM for loganin (pH and temperature not specified in the publication); Homo sapiens [Bhakta 2016]

References:
[Piazzi 2007] Piazzi, L.; Belluti, F.; Bisi, A.; Gobbi, S.; Rizzo, S.; Bartolini, M.; Andrisano, V.; Recanatini, M.; Rampa, A. Cholinesterase inhibitors: SAR and enzyme inhibitory activity of 3-[omega-(benzylmethylamino)alkoxy]xanthen-9-ones (2007), Bioorg. Med. Chem., 15, 575-585.
[Gagnaire 2008] Gagnaire, B.; Geffard, O.; Xuereb, B.; Margoum, C.; Garric, J. Cholinesterase activities as potential biomarkers: Characterization in two freshwater snails, Potamopyrgus antipodarum (Mollusca, Hydrobiidae, Smith 1889) and Valvata piscinalis (Mollusca, Valvatidae, Mueller 1774) (2008), Chemosphere, 71, 553-560.
[Pan 2008] Pan, L.; Tan, J.H.; Hou, J.Q.; Huang, S.L.; Gu, L.Q.; Huang, Z.S. Design, synthesis and evaluation of isaindigotone derivatives as acetylcholinesterase and butyrylcholinesterase inhibitors (2008), Bioorg. Med. Chem. Lett., 18, 3790-3793.
[Grigoryan 2008b] Grigoryan, H.A.; Hambardzumyan, A.A.; Mkrtchyan, M.V.; Topuzyan, V.O.; Halebyan, G.P.; Asatryan, R.S. alpha,beta -Dehydrophenylalanine choline esters, a new class of reversible inhibitors of human acetylcholinesterase and butyrylcholinesterase (2008), Chem. -Biol. Interact., 171, 108-116.
[Loizzo 2008] Loizzo, M.R.; Tundis, R.; Menichini, F.; Menichini, F. Natural products and their derivatives as cholinesterase inhibitors in the treatment of neurodegenerative disorders: an update (2008), Curr. Med. Chem., 15, 1209-1228.
[Rodriguez-Fuentes 2008] Rodriguez-Fuentes, G.; Armstrong, J.; Schlenk, D. Characterization of muscle cholinesterases from two demersal flatfish collected near a municipal wastewater outfall in Southern California (2008), Ecotoxicol. Environ. Saf., 69, 466-471.
[Belluti 2008] Belluti, F.; Piazzi, L.; Bisi, A.; Gobbi, S.; Bartolini, M.; Cavalli, A.; Valenti, P.; Rampa, A. Design, synthesis, and evaluation of benzophenone derivatives as novel acetylcholinesterase inhibitors (2008), Eur. J. Med. Chem., 44, 1341-1348.
[Jia 2008] Jia, P.; Sheng, R.; Zhang, J.; Fang, L.; He, Q.; Yang, B.; Hu, Y. Design, synthesis and evaluation of galanthamine derivatives as acetylcholinesterase inhibitors (2008), Eur. J. Med. Chem., 44, 772-784.
[Ahmad 2008] Ahmad, I.; Fatima, I. Butyrylcholinesterase, lipoxygenase inhibiting and antifungal alkaloids from Isatis tinctoria (2008), J. Enzyme Inhib. Med. Chem., 23, 313-316.
[Al-Aboudi 2008] Al-Aboudi, A.; Odeh, H.; Khalid, A.; Naz, Q.; Choudhary, M.I. Butyrylcholinesterase inhibitory activity of testosterone and some of its metabolites (2008), J. Enzyme Inhib. Med. Chem., 24, 553-558.
[Rivera-Becerril 2008] Rivera-Becerril, E.; Joseph-Nathan, P.; Perez-Alvarez, V.M.; Morales-Rios, M.S. Synthesis and biological evaluation of (-)- and (+)-debromoflustramine B and its analogues as selective butyrylcholinesterase inhibitors (2008), J. Med. Chem., 51, 5271-5284.
[Carolan 2008] Carolan, C.G.; Dillon, G.P.; Gaynor, J.M.; Reidy, S.; Ryder, S.A.; Khan, D.; Marquez, J.F.; Gilmer, J.F. Isosorbide-2-carbamate esters: potent and selective butyrylcholinesterase inhibitors (2008), J. Med. Chem., 51, 6400-6409.
[Jung 2009] Jung, H.A.; Lee, E.J.; Kim, J.S.; Kang, S.S.; Lee, J.H.; Min, B.S.; Choi, J.S. Cholinesterase and BACE1 inhibitory diterpenoids from Aralia cordata (2009), Arch. Pharm. Res., 32, 1399-1408.
[Jung 2010] Jung, H.A.; Jung, Y.J.; Hyun, S.K.; Min, B.S.; Kim, D.W.; Jung, J.H.; Choi, J.S. Selective cholinesterase inhibitory activities of a new monoterpene diglycoside and other constituents from Nelumbo nucifera stamens (2010), Biol. Pharm. Bull., 33, 267-272.
[Musilek 2010] Musilek, K.; Komloova, M.; Zavadova, V.; Holas, O.; Hrabinova, M.; Pohanka, M.; Dohnal, V.; Nachon, F.; Dolezal, M.; Kuca, K.; Jung, Y.S. Preparation and in vitro screening of symmetrical bispyridinium cholinesterase inhibitors bearing different connecting linkage-initial study for Myasthenia gravis implications (2010), Bioorg. Med. Chem. Lett., 20, 1763-1766.
[Dillon 2010] Dillon, G.P.; Gaynor, J.M.; Khan, D.; Carolan, C.G.; Ryder, S.A.; Marquez, J.F.; Reidy, S.; Gilmer, J.F. Isosorbide-based cholinesterase inhibitors; replacement of 5-ester groups leading to increased stability (2010), Bioorg. Med. Chem., 18, 1045-1053.
[Takahashi 2010] Takahashi, J.; Hijikuro, I.; Kihara, T.; Murugesh, M.; Fuse, S.; Tsumura, Y.; Akaike, A.; Niidome, T.; Takahashi, T.; Sugimoto, H. Design, synthesis and evaluation of carbamate-modified (-)-N1-phenethylnorphysostigmine derivatives as selective butyrylcholinesterase inhibitors (2010), Bioorg. Med. Chem. Lett., 20, 1721-1723.
[Schulze 2010] Schulze, M.; Siol, O.; Decker, M.; Lehmann, J. Bivalent 5,8,9,13b-tetrahydro-6H-isoquino[1,2-a]isoquinolines and -isoquinolinium salts: Novel heterocyclic templates for butyrylcholinesterase inhibitors (2010), Bioorg. Med. Chem. Lett., 20, 2946-2949.
[Yu 2010] Yu, L.; Cao, R.; Yi, W.; Yan, Q.; Chen, Z.; Ma, L.; Peng, W.; Song, H. Synthesis of 4-[(diethylamino)methyl]-phenol derivatives as novel cholinesterase inhibitors with selectivity towards butyrylcholinesterase (2010), Bioorg. Med. Chem. Lett., 20, 3254-3258.
[Korabecny 2010] Korabecny, J.; Musilek, K.; Holas, O.; Binder, J.; Zemek, F.; Marek, J.; Pohanka, M.; Opletalova, V.; Dohnal, V.; Kuca, K. Synthesis and in vitro evaluation of N-alkyl-7-methoxytacrine hydrochlorides as potential cholinesterase inhibitors in Alzheimer disease (2010), Bioorg. Med. Chem. Lett., 20, 6093-6095.
[Huang 2010] Huang, L.; Luo, Z.; He, F.; Lu, J.; Li, X. Synthesis and biological evaluation of a new series of berberine derivatives as dual inhibitors of acetylcholinesterase and butyrylcholinesterase (2010), Bioorg. Med. Chem., 18, 4475-4484.
[Wong 2010] Wong, K.K.; Ngo, J.C.; Liu, S.; Lin, H.Q.; Hu, C.; Shaw, P.C.; Wan, D.C. Interaction study of two diterpenes, cryptotanshinone and dihydrotanshinone, to human acetylcholinesterase and butyrylcholinesterase by molecular docking and kinetic analysis (2010), Chem. Biol. Interact., 187, 335-339.
[Yoon 2013] Yoon, Y.K.; Ali, M.A.; Wei, A.C.; Choon, T.S.; Khaw, K.Y.; Murugaiyah, V.; Osman, H.; Masand, V.H. Synthesis, characterization, and molecular docking analysis of novel benzimidazole derivatives as cholinesterase inhibitors (2013), Bioorg. Chem., 49, 33-39.
[Vinsova 2014] Vinsova, J.; Kratky, M.; Komloova, M.; Dadapeer, E.; Stepankova, S.; Vorcakova, K.; Stolarikova, J. Diethyl 2-(phenylcarbamoyl)phenyl phosphorothioates: synthesis, antimycobacterial activity and cholinesterase inhibition (2014), Molecules, 19, 7152-7168.
[Torres 2012] Torres, J.M.; Lira, A.F.; Silva, D.R.; Guzzo, L.M.; SantAnna, C.M.; Kuemmerle, A.E.; Rumjanek, V.M. Structural insights into cholinesterases inhibition by harmane beta-carbolinium derivatives: A kinetics-molecular modeling approach (2012), Phytochemistry, 81, 24-30.
[Bhakta 2016] Bhakta, H.K.; Park, C.H.; Yokozawa, T.; Min, B.S.; Jung, H.A.; Choi, J.S. Kinetics and molecular docking studies of loganin, morroniside and 7-O-galloyl-D-sedoheptulose derived from Corni fructus as cholinesterase and beta-secretase 1 inhibitors (2016), Arch. Pharm. Res., 39, 794-805 .
[Ali 2018] Ali, M.Y.; Seong, S.H.; Jung, H.A.; Jannat, S.; Choi, J.S. Kinetics and molecular docking of dihydroxanthyletin-type coumarins from Angelica decursiva that inhibit cholinesterase and BACE1 (2018), Arch. Pharm. Res., 41, 753-764 .
[Hagstrom 2017] Hagstrom, D.; Hirokawa, H.; Zhang, L.; Radic, Z.; Taylor, P.; Collins, E.S. Planarian cholinesterase in vitro characterization of an evolutionarily ancient enzyme to study organophosphorus pesticide toxicity and reactivation (2017), Arch. Toxicol., 91, 2837-2847 .
[Sultana 2017] Sultana, N.; Sarfraz, M.; Tanoli, S.T.; Akram, M.S.; Sadiq, A.; Rashid, U.; Tariq, M.I. Synthesis, crystal structure determination, biological screening and docking studies of N1-substituted derivatives of 2,3-dihydroquinazolin-4(1H)-one as inhibitors of cholinesterases (2017), Bioorg. Chem., 72, 256-267 .
[Wieckowska 2015] Wieckowska, A.; Wieckowski, K.; Bajda, M.; Brus, B.; Salat, K.; Czerwinska, P.; Gobec, S.; Filipek, B.; Malawska, B. Synthesis of new N-benzylpiperidine derivatives as cholinesterase inhibitors with beta-amyloid anti-aggregation properties and beneficial effects on memory in vivo (2015), Bioorg. Med. Chem., 23, 2445-2457 .
[Liu 2017] Liu, Z.; Fang, L.; Zhang, H.; Gou, S.; Chen, L. Design, synthesis and biological evaluation of multifunctional tacrine-curcumin hybrids as new cholinesterase inhibitors with metal ions-chelating and neuroprotective property (2017), Bioorg. Med. Chem., 25, 2387-2398 .
[Altaf 2018] Altaf, A.A.; Hamayun, M.; Lal, B.; Tahir, M.N.; Holder, A.A.; Badshah, A.; Crans, D.C. Ferrocene-based anilides synthesis, structural characterization and inhibition of butyrylcholinesterase (2018), Dalton Trans., 47, 11769-11781 .
[Larik 2018] Larik, F.A.; Shah, M.S.; Saeed, A.; Shah, H.S.; Channar, P.A.; Bolte, M.; Iqbal, J. New cholinesterase inhibitors for Alzheimers disease structure activity relationship, kinetics and molecular docking studies of 1-butanoyl-3-arylthiourea derivatives (2018), Int. J. Biol. Macromol., 116, 144-150 .
[Terali 2018] Terali, K.; Dalmizrak, O.; Hoti, Q.; Ozer, N. Evaluation of the inhibitory effect of abamectin on mammalian butyrylcholinesterase enzyme kinetic and molecular docking studies (2018), J. Environ. Sci. Health B, 8, 1-6 .
[Kosak 2018] Kosak, U.; Brus, B.; Knez, D.; Zakelj, S.; Trontelj, J.; Pislar, A.; Sink, R.; Jukic, M.; Zivin, M.; Podkowa, A.; Nachon, F.; Brazzolotto, X.; Stojan, J.; Kos, J.; Coquelle, N.; Salat, K.; Colletier, J.P.; Gobec, S. The magic of crystal structure-based inhibitor optimization development of a butyrylcholinesterase inhibitor with picomolar affinity and in vivo activity (2018), J. Med. Chem., 61, 119-139 .
[Ali 2017] Ali, M.Y.; Seong, S.H.; Reddy, M.R.; Seo, S.Y.; Choi, J.S.; Jung, H.A. Kinetics and molecular docking studies of 6-formyl umbelliferone isolated from Angelica decursiva as an inhibitor of cholinesterase and BACE1 (2017), Molecules, 22, 1604-1616 .